MNXR194670: reaction in the MetaNetX namespace

Reaction: 4 reduced [NADPH--hemoprotein reductase] (MNXM1090405) + preasperterpenoid A (MNXM1128759) + 4 O2 (MNXM735438) = 4 oxidized [NADPH--hemoprotein reductase] (MNXM1090406) + asperterpenoid A (MNXM1128760) + 5 H2O (WATER)
Not balanced or not checked.
Compounds:
- reduced [NADPH--hemoprotein reductase] (MNXM1090405; rheaG:11964)
- preasperterpenoid A (MNXM1128759; chebi:167511), C25H40, charge 0, SMILES CC1=C2C[C@@]3(C)CC[C@]4(C)CC[C@H](C(C)C)[C@H]4[C@@H]3[C@H]3C[C@@]3(C)[C@@H]2CC1
- O2 (MNXM735438; chebi:15379), O2, charge 0, SMILES O=O
- oxidized [NADPH--hemoprotein reductase] (MNXM1090406; rheaG:11965)
- asperterpenoid A (MNXM1128760; chebi:167512), C25H37O3, charge -1, SMILES CC(C)[C@H]1CC[C@@]2(C)CC[C@]3(CO)CC4=C(C(=O)[O-])CC[C@H]4[C@]4(C)C[C@@H]4[C@H]3[C@H]12
- H2O (WATER; mnx:WATER), H2O, charge 0, SMILES [H]O[H]

The same reaction in each source database:
- Rhea 66836: preasperterpenoid A + 4 reduced [NADPH--hemoprotein reductase] + 4 O2 = asperterpenoid A + 4 oxidized [NADPH--hemoprotein reductase] + 5 H2O + 5 H(+)
